Automatic matches of the figure's words to Homo sapiens gene names (unchecked): MAPK8, TRAF6, MAPK10, MAPK3, MAPK9, MAPK13, MAPK12, EIF2AK3, MAPK11, TGFB1, NR2C2, MAPK1, MAPK14

Caption: Binding of Ang II to AT1 receptor induces activation of MAPK, which increases the expression of TGF-β1. Then, paracrine production of TGF-β1 activates the signaling pathway of TRAF6/TAK1. Activation of the above signaling pathway promotes the proliferation of atrial fibroblasts, leading to atrial fibrosis.
Paper: Role of the MAPKs/TGF-β1/TRAF6 signaling pathway in postoperative atrial fibrillation. Daoliang Zhang, et al. PLoS One. 2017;12(3):e0173759. PMC5360308, F5
Pathway figure: Role of the MAPKs/TGFB1/TRAF6 signaling pathway in postoperative atrial fibrillation
